# acetyl-CoA:6-diazo-5-oxo-L-norleucine Nalpha-acetyltransferase
KEGG reaction R12932

Equation
Acetyl-CoA + 6-Diazo-5-oxo-L-norleucine <=> CoA + N-Acetyl-6-diazo-5-oxo-L-norleucine

Compounds
  CoA (C00010, C21H36N7O16P3S)
  Acetyl-CoA (C00024, C23H38N7O17P3S)
  6-Diazo-5-oxo-L-norleucine (C22429)
  N-Acetyl-6-diazo-5-oxo-L-norleucine (C22457, C8H11N3O4)

Enzymes
  6-diazo-5-oxo-L-norleucine Nalpha-acetyltranferase (EC 2.3.1.307)
